Organism: Burkholderia multivorans (strain ATCC 17616 / 249)

Sub-pathway: acetoacetate and fumarate from L-phenylalanine
Step 4 of 6: Homogentisate 1,2-dioxygenase, gene hmgA (Bmul_2563), UniProt A9AFM6, EC 1.13.11.5
  homogentisate + O2 = 4-maleylacetoacetate + H(+) [RHEA:15449]
  Cofactors: Fe cation
  Function: Involved in the catabolism of homogentisate (2,5-dihydroxyphenylacetate or 2,5-OH-PhAc), a central intermediate in the degradation of phenylalanine and tyrosine. Catalyzes the oxidative ring cleavage of the aromatic ring of homogentisate to yield maleylacetoacetate.
  Evidence for the pathway: by sequence model

Pathway: L-phenylalanine degradation (amino-acid degradation) in Burkholderia multivorans (strain ATCC 17616 / 249).
